Reaction: (25S)-3alpha,7alpha,12alpha-trihydroxy-5beta-cholestan-26-oyl-CoA + diphosphate + AMP = ATP + CoA + (25R)-3alpha,7alpha,12alpha-trihydroxy-5beta-cholestan-26-oate
Mass and charge balanced.
Compounds:
- (25S)-3alpha,7alpha,12alpha-trihydroxy-5beta-cholestan-26-oyl-CoA (MNXM1103883; chebi:77251), C48H76N7O20P3S, charge -4, SMILES C[C@H](CCC[C@H](C)C(=O)SCCNC(=O)CCNC(=O)[C@H](O)C(C)(C)COP(=O)([O-])OP(=O)([O-])OC[C@H]1O[C@@H](N2C=NC3=C2N=CN=C3N)[C@H](O)[C@@H]1OP(=O)([O-])[O-])[C@H]1CC[C@H]2[C@@H]3[C@H](O)C[C@@H]4C[C@H](O)CC[C@]4(C)[C@H]3C[C@H](O)[C@]12C
- diphosphate (MNXM11; chebi:33019), HO7P2, charge -3, SMILES [H]OP(=O)([O-])OP(=O)([O-])[O-]
- AMP (MNXM728294; chebi:456215), C10H12N5O7P, charge -2, SMILES NC1=NC=NC2=C1N=CN2[C@@H]1O[C@H](COP(=O)([O-])[O-])[C@@H](O)[C@H]1O
- ATP (MNXM3; chebi:30616), C10H12N5O13P3, charge -4, SMILES NC1=NC=NC2=C1N=CN2[C@@H]1O[C@H](COP(=O)([O-])OP(=O)([O-])OP(=O)([O-])[O-])[C@@H](O)[C@H]1O
- CoA (MNXM727276; chebi:57287), C21H32N7O16P3S, charge -4, SMILES CC(C)(COP(=O)([O-])OP(=O)([O-])OC[C@H]1O[C@@H](N2C=NC3=C2N=CN=C3N)[C@H](O)[C@@H]1OP(=O)([O-])[O-])[C@@H](O)C(=O)NCCC(=O)NCCS
- (25R)-3alpha,7alpha,12alpha-trihydroxy-5beta-cholestan-26-oate (MNXM730275; chebi:58734), C27H45O5, charge -1, SMILES C[C@H](CCC[C@@H](C)[C@H]1CC[C@H]2[C@@H]3[C@H](O)C[C@@H]4C[C@H](O)CC[C@]4(C)[C@H]3C[C@H](O)[C@]12C)C(=O)[O-]

The same reaction in each source database:
- ModelSEED: ATP + CoA + 3alpha,7alpha,12alpha-Trihydroxy-5beta-cholestanate = PPi + AMP + H+ + (25S)-3alpha,7alpha,12alpha-Trihydroxy-5beta-cholestan-26-oyl-CoA

Names: 3alpha,7alpha,12alpha-Trihydroxy-5beta-cholestanate:CoA ligase (AMP-forming); R04580; cholate--CoA ligase
EC numbers: 6.2.1.7 (cholate--CoA ligase)
Source identifiers: ModelSEED rxn15477
MetaNetX MNXR173392
